TIE1
Organism: Homo sapiens
Protein name: Tyrosine-protein kinase receptor Tie-1

Receptors in cell-cell communication lists:
1. TEK (Angiopoietin-1 receptor): listed by Cellinker (via LIANA), OmniPath ligrecextra; inhibition; PMID 28396439, 10995770
2. LRFN5 (Leucine-rich repeat and fibronectin type-III domain-containing protein 5): listed by Cellinker (via LIANA)
3. NTRK1 (High affinity nerve growth factor receptor): listed by ICELLNET v2; PMID 32822567